Plin5 (perilipin 5)
Mus musculus, PhosphoSitePlus regulatory sites

UniProt: Q8BVZ1

Modified sites with a known effect (1):
- S155 phosphorylation: AQRGRRWsGELRRSM | domain Perilipin | function: molecular association, regulation; intracellular localization | protein binding: ABHD5 (disrupted); PNPLA2 (induced) | note: regulation of lipolysis and fatty acid beta-oxidation; important for PKA-dependent lipolysis; regulation of glycemic control | PMID 28919478; 33334871
